mRNA processing
Gallus gallus pathway, WikiPathways WP793
This pathway was inferred from Homo sapiens pathway WP411 (r95128)] with a 83.0% conversion rate.
Classified as: transcription pathway; spliceosome pathway

This process describes the conversion of precursor messenger RNA into mature messenger RNA (mRNA). 
The pre-mRNA molecule undergoes three main modifications. These modifications are 5' capping, 3' polyadenylation, and RNA splicing, which occur in the cell nucleus before the RNA is translated.

5' Capping: Capping of the pre-mRNA involves the addition of 7-methylguanosine (m7G) to the 5' end. The cap protects the 5' end of the primary RNA transcript from attack by ribonucleases that have specificity to the 3'5' phosphodiester bonds.

3' Processing: The pre-mRNA processing at the 3' end of the RNA molecule involves cleavage of its 3' end and then the addition of about 200 adenine residues to form a poly(A) tail. As the poly(A) tails is synthesised, it binds multiple copies of poly(A) binding protein, which protects the 3'end from ribonuclease digestion.

Splicing: RNA splicing is the process by which introns, regions of RNA that do not code for protein, are removed from the pre-mRNA and the remaining exons connected to re-form a single continuous molecule. 

Description adapted from Wikipedia: http://en.wikipedia.org/wiki/Post-transcriptional_modification

Pathway adapted from http://www.reactome.org.

Steps of the pathway:
- 3' leads to 3'; 5'
- 3'; 5' leads to 5'
- iPo; Primary RNA transcript; 3'; Rngtt (capping enzyme); Rnmt (methyltransferase); 5'; 5'; 3'; 5'; Polr2a leads to 5' G cap; pre-mRNA; hnRNPs; 3'
- 5' G cap; pre-mRNA; hnRNPs; 3' leads to U2 snRNP
- (PRPF4, U4 snRNA, SNU13) -- snRNP Sm core complex
- (Rnu6 RNA, SNU13, PRPF4, LSM2) -- snRNP Sm core complex
- (PRPF6, SNRNP40, U5 snRNA, TXNL4A) -- snRNP Sm core complex
- (SNU13, LSM2, PRPF8, EFTUD2) -- snRNP Sm core complex
- SR-binding sites leads to Regulation of Alternative Splicing
- Kinases Phosphorylating RS domains? leads to SR-kinases
- CA leads to CA

Also drawn, without a connecting line: (U2AF1, U2AF2); (SF3A2, SF3A1, SF3A3); (SF3B5, SF3B3, SF3B2, SF3B4, SF3B1); (SFRS9, SRSF1, SRSF6, SRSF3, SFRS2, SRSF5, SRSF7); (SNRPA1, SNRPB2); (RNGTT, SUPT5H, POLR2A, RNMT); (SNRPD3, SNRPD1, SNRPD2, SNRPF, SNRPE, SNRPG, SNRPB); (CSTF3, CSTF2, CSTF2T, CSTF1); (HNRNPM, HNRPA1, HNRNPA2B1, HNRNPR, HNRNPH1, HNRNPU, HNRPA3P1, HNRNPK, HNRNPD, HNRNPAB, HNRPC, HNRPL, RBMX); (NCBP2, NCBP1); (CPSF3, CPSF4, CPSF2, CPSF1); (U1 snRNA, SNRNP70, SNRPA); NUDT21; PABPN1; CLP1; PAPOLA; DHX9; FUS; RBM5; METTL3; YBX1; CD2BP2; SUGP1; SMC1L1; RNU2; SFRS4; CDC40; ATP; DNAJC8; DHX38; PRPF8; PHF5A; PTBP1; CLK1; DDX1; DICER1; CLK2; DDX20; CLK3; DHX8; PRPF18; CLK4; DHX15; CELF1; PRPF4B; DHX16; RBM39; SRPK1; NONO; SRPK2; XRN2; CELF4; PSKH1; SPOP; CELF2; PRPF3; PTBP2; PRPF40A; PPM1G; RBM17; HRMT1L2; LSM7; SFSWAP; HRMT1L1; SNRPB; TRA2B; PCBP2; NXF1; SREK1; SFPQ; SUGP2; SFRS16; TMED10; RNPS1; SRSF10; SRRM1; SRP54

Gene products (111): PRPF4, SNRPA1, RBM17, SNRPD3, NCBP2, DNAJC8, RNGTT, SNRPD1, SF3A2, SNRPD2, XRN2, DHX16, HNRNPM, HNRPA1, CELF2, SPOP, HNRNPA2B1, PHF5A, SF3B5, HNRNPR, PRPF6, YBX1, SUGP1, SNU13, SF3B3, PRPF40A, PSKH1, SNRPB2, HNRNPH1, SNRNP40, HNRNPU, PCBP2, LSM7, DDX1, SRPK1, U2AF1, TRA2B, SRPK2, HNRNPK, SUPT5H, SRP54, PRPF4B, CELF1, SRSF1, CLP1, SNRPF, METTL3, SRSF6, NXF1, SFPQ, RBM5, PRPF3, SRSF10, CSTF3, PAPOLA, HNRNPD, CPSF3, HNRNPAB, POLR2A, DICER1, CPSF4, SFSWAP, SRSF3, SF3A1, CD2BP2, TMED10, CPSF2, CPSF1, PPM1G, NUDT21, SF3B4, CSTF2, DHX38, SREK1, SFRS4, CLK2, PRPF8, SF3A3, SNRPB, CLK4, SF3B1, DDX20, NONO, CELF4, SRSF5, PRPF18, CSTF2T, PTBP1, CSTF1, HNRPL, SRSF7, SUGP2, SRRM1, RNMT, SNRPE, CDC40, SNRPG, RBMX, SMC1L1, SNRNP70, TXNL4A, NCBP1, DHX8, CLK1, CLK3, PTBP2, EFTUD2, RBM39, FUS, RNPS1, DHX15

Small molecules: GMP (CAS 85-32-5), ATP (CAS 1927-31-7)

Diagram labels: Note: New participating members shown at each step; right click on blue text for detailed information; (1); mRNA Capping; (2); Processing of Intron-Containing Pre-mRNA; (3); mRNA 3'-end processing; CPSF; CstF; (2c); mRNA splicing (major pathway); CF I; Poly(A)-binding protein II; Formation of the Spliceosomal E complex; CF II; U1 snRNP; Poly(A) polymerase alpha; (2a); Internal methylation of mRNA; U2AF; RNA helicase A; Cap Binding; Serine/Argenine Rich Proteins(SR); Additional Factors; mRNA polyadenylation; Cleavage of mRNA at the 3'-end; Methylation of mRNA; snRNP Sm core complex; Cleavage at the 3'-Splice-Site and Exon Ligation; Poly(A)pb II; Poly(A) pol; (2b); Formation of pre-mRNPs; degraded; heterogeneous nuclear ribonucleoproteins; exon 1; exon 2; AAAAAAA; Spt5; Formation of the Spliceosomal A complex; YYYY; U2 snRNP; SR-proteins; U2 snRNPs; splicing factor SF3B; CFI; splicing factor SF3A; RNA helicase; SF3b14b; Accessory Proteins; SR protein kinases; splicesome associated helicases; RNAi pathway; Formation of the Spliceosomal B complex; U4:U5:U6 tri-snRNP complex; Lariat Formation and 5'-Splice Site Cleavage; Misc.; U4 snRNP; U6 snRNP; U5 snRNP; mRNA splice site selection; SR protein phosphatases; Formation of the active Spliceosomal C complex; hnRNP regulators; Additional SR proteins; U4/U6; SR-binding sites; Putative Alternative Splicing Regulators; SR-phosphatases; intron; Formation of the Spliceosomal C complex; SR-repressor proteins
Notes on components:
- U4 snRNA: GenBank sequence: M10328, M18004
- Rnu6 RNA: GenBank sequence: M10329
- SFRS9: PMID: 12738786, PMID: 12024014 (associated with hnRNP A1 splicing)
- SUGP1: inferred from: SURP 2, G patch protein, UniProt:O60378
- PSKH1: PMID: 12466556
- SRPK1: PMID: 12773558
- SRPK2: PMID: 12773558
- SRP54: PMID: 14729963
- SRSF1: Antagonist splicing factor
- U5 snRNA: GenBank sequence: AB021173
- U1 snRNA: GenBank sequence: J00645
- SRSF10: FUSI MOUSE PMID: 11684676
- RNU2: GenBank sequence: K00027
- PPM1G: PMID: 12773558
- SREK1: PMID: 14559993. SRrp86 is a unique member of the SR protein superfamily containing one RNA recognition motif and two serine-arginine (SR)-rich domains separated by an unusual glutamic acid-lysine (EK)-rich region. Previously, we showed that SRrp86 could regulate alternative splicing by both positively and negatively modulating the activity of other SR proteins and that the unique EK domain could inhibit both constitutive and alternative splicing. These functions were most consistent with the model in which SRrp86 functions by interacting with and thereby modulating the activity of target proteins. To identify the specific proteins that interact with SRrp86, we used a yeast two-hybrid library screen and immunoprecipitation coupled to mass spectrometry. We show that SRrp86 interacts with all of the core SR proteins, as well as a subset of other splicing regulatory proteins, including SAF-B, hnRNP G, YB-1, and p72. In contrast to previous results that showed activation of SRp20 by SRrp86, we now show that SAF-B, hnRNP G, and 9G8 all antagonize the activity of SRrp86. Overall, we conclude that not only does SRrp86 regulate SR protein activity but that it is, in turn, regulated by other splicing factors to control alternative splice site selection.
- CLK1: PMID: 15010457: Inhibitor John C. Bell, PhD Professor, Depts. of Medicine and Biochemistry, Microbiology & Immunology University of Ottawa Career Scientist, Ottawa Regional Cancer Centre Associate Scientist, The Ottawa Hospital Research Institute Telephone: 613-737-7700 ext 6893 Fax: 613-247-3524 Email: [e-mail address] The control of pre-mRNA splicing by the Clk kinase family We are studying a family of kinases which we believe provide an interface between intracellular signaling networks and the post-transcriptional mechanism of mRNA splicing. We are performing a structure:function analysis of the three Clk family members to identify domains in the three proteins which are involved in regulating splicing. Using homologous recombination we are generating null strains of mice which are lacking one, two or all three Clk genes. The Clk kinases all possess dual specificity kinase activity and yeast expression systems are being used to produce large amounts of the kinase to perform a detailed analysis of the sites of serine, threonine and tyrosine autophosphorylation within the kinase.
- RNPS1: PMID: 14729963
References:
- Carmody SR et al. (2009) mRNA nuclear export at a glance. J Cell Sci. PMID 19494120